MNXR181584: alcohol dehydrogenase [NAD(P)+]

Reaction: H(+) (MNXM1) + levopimaradienal (MNXM734867) + NADPH (MNXM738702) = NADP(+) (MNXM5) + Palustradienol (MNXM7621)
Mass and charge balanced.
Compounds:
- H(+) (MNXM1; mnx:PROTON), H, charge 1, SMILES [H+]
- levopimaradienal (MNXM734867; metacycM:CPD-8707), C20H30O, charge 0, SMILES CC(C)C1=CC[C@H]2C(=C1)CCC1[C@]2(C)CCC[C@@]1(C)C=O
- NADPH (MNXM738702; chebi:57783), C21H26N7O17P3, charge -4, SMILES NC(=O)C1=CN([C@@H]2O[C@H](COP(=O)([O-])OP(=O)([O-])OC[C@H]3O[C@@H](N4C=NC5=C4N=CN=C5N)[C@H](OP(=O)([O-])[O-])[C@@H]3O)[C@@H](O)[C@H]2O)C=CC1
- NADP(+) (MNXM5; chebi:58349), C21H25N7O17P3, charge -3, SMILES NC(=O)C1=CC=C[N+]([C@@H]2O[C@H](COP(=O)([O-])OP(=O)([O-])OC[C@H]3O[C@@H](N4C=NC5=C4N=CN=C5N)[C@H](OP(=O)([O-])[O-])[C@@H]3O)[C@@H](O)[C@H]2O)=C1
- Palustradienol (MNXM7621; chebi:81594), C20H32O, charge 0, SMILES CC(C)C1=CC2=C(CC1)[C@@]1(C)CCC[C@@](C)(CO)[C@@H]1CC2
EC numbers: 1.1.1.71 (alcohol dehydrogenase [NAD(P)(+)])

The same reaction in each source database:
- ModelSEED rxn36258 (alcohol dehydrogenase [NAD(P)+]; ALCOHOL-DEHYDROGENASE-NADP+-RXN.c.metaexp.CPD-8707_CPD-8714_NADP_NADPH; alcohol dehydrogenase [NAD(P)]; alcohol:NAD(P)+ oxidoreductase; aldehyde reductase (NADPH/NADH); retinal reductase): NADP + Palustradienol = NADPH + H+ + levopimaradienal
